Organism: Homo sapiens

Complexes listed under this subunit:
- [this subunit] x2 [PDB; PDB:3vm8, PDB:3vow]

Subunit: APOBEC3C